Reactions recorded in ECMDB (Escherichia coli K-12 MG1655)

Glyceric acid + NAD <=> Tartronate semialdehyde + NADH + Hydrogen ion (R01745)
Glyceric acid + NADP <=> Tartronate semialdehyde + NADPH + Hydrogen ion (R01747)
Tartaric acid <=> Glyceric acid + Carbon dioxide (R01751)
Hypoxanthine + NAD + Water <=> Xanthine + NADH + Hydrogen ion (R01768)
Inosine + Water <=> Hypoxanthine + Ribose (R01770)
Adenosine triphosphate + L-Homoserine <=> ADP + O-Phosphohomoserine (R01771)
Water + three disacharide linked murein units (pentapeptide crosslinked tetrapeptide (A2pm->D-ala) tetrapeptide corsslinked tetrapeptide (A2pm->D-ala)) (middle of chain) => D-Alanine + three disacharide linked murein units (tetrapeptide crosslinked tetrapeptide (A2pm->D-ala) & tetrapeptide corsslinked tetrapeptide (A2pm->D-ala)) (middle of chain) (PMID 21988831)
L-Homoserine + NAD <=> L-Aspartate-semialdehyde + NADH + Hydrogen ion (R01773)
Ethylene glycol + NAD <=> Glycolaldehyde + NADH + Hydrogen ion (R01781)
L-Xylulose 1-phosphate <=> Dihydroxyacetone phosphate + Glycolaldehyde (R01785)
Adenosine triphosphate + alpha-D-Glucose <=> ADP + Glucose 6-phosphate (R01786)
CDP-diacylglycerol + Water <=> Cytidine monophosphate + PA(16:0/16:0) (R01797)
Cytidine triphosphate + PA(16:0/16:0) <=> Pyrophosphate + CDP-diacylglycerol (R01799)
CDP-diacylglycerol + L-Serine <=> Cytidine monophosphate + PS(16:0/16:0) (R01800)
CDP-diacylglycerol + Glycerol 3-phosphate <=> Cytidine monophosphate + Phosphatidylglycerophosphate (R01801)
Water + two disacharide linked murein units, pentapeptide crosslinked tetrapeptide (A2pm->D-ala) (middle of chain) => D-Alanine + two disacharide linked murein units, tetrapeptide corsslinked tetrapeptide (A2pm->D-ala) (middle of chain) (PMID 21988831)
N-Acetylneuraminic acid <=> N-Acetylmannosamine + Pyruvic acid (R01811)
Mannose 6-phosphate <=> D-Mannose 1-phosphate (R01818)
Mannose 6-phosphate <=> beta-D-Fructose 6-phosphate (R01819)
D-Erythrose 4-phosphate + NAD + Water <=> 4-Phospho-D-erythronate + NADH + Hydrogen ion (R01825)
Sedoheptulose 7-phosphate + D-Glyceraldehyde 3-phosphate <=> D-Erythrose 4-phosphate + beta-D-Fructose 6-phosphate (R01827)
beta-D-Fructose 6-phosphate + D-Glyceraldehyde 3-phosphate <=> D-Erythrose 4-phosphate + Xylulose 5-phosphate (R01830)
dGTP + Water <=> 2'-Deoxyguanosine 5'-monophosphate + Pyrophosphate (R01855)
Water + two linked disacharide pentapeptide and tetrapeptide murein units (uncrosslinked, middle of chain) => D-Alanine + two linked disacharide tetrapeptide murein units (uncrosslinked, middle of chain) (PMID 21988831)
Adenosine triphosphate + dGDP <=> ADP + dGTP (R01857)
dGTP + Pyruvic acid <=> dGDP + Phosphoenolpyruvic acid (R01858)
Inosine + Phosphate <=> Hypoxanthine + alpha-D-Ribose 1-phosphate (R01863)
4,5-Dihydroorotic acid + Fumaric acid <=> Orotic acid + Succinic acid (R01867)
Quinate + NAD <=> 3-Dehydroquinate + NADH + Hydrogen ion (R01872)
D-Cysteine + Water <=> Hydrogen sulfide + Ammonia + Pyruvic acid (R01874)
Uridine + Phosphate <=> Uracil + alpha-D-Ribose 1-phosphate + Ribose-1-phosphate (R01876)
Cytidine + Water <=> Uridine + Ammonia (R01878)
dGTP + Uridine <=> dGDP + Uridine 5'-monophosphate (R01880)
Water + two linked disacharide pentapeptide and tripeptide murein units (uncrosslinked, middle of chain) => D-Alanine + two linked disacharide tetrapeptide and tripeptide murein units (uncrosslinked, middle of chain) (PMID 21988831)
Isocitric acid + NADP <=> Oxalosuccinic acid + NADPH + Hydrogen ion (R01899)
Isocitric acid <=> cis-Aconitic acid + Water (R01900)
Adenosine triphosphate + L-Threo-2-pentulose <=> ADP + L-Xylulose 5-phosphate (R01901)
Adenosine triphosphate + L-Threo-2-pentulose <=> ADP + L-Xylulose 1-phosphate (R01902)
Oxalyl-CoA <=> Formyl-CoA + Carbon dioxide (R01908)
Adenosine triphosphate + Pyridoxine <=> ADP + Pyridoxine 5'-phosphate (R01909)
Adenosine triphosphate + Glutathione + Spermidine <=> ADP + Phosphate + Glutathionylspermidine (R01917)
S-Adenosylmethioninamine + Putrescine <=> 5'-Methylthioadenosine + Spermidine (R01920)
Thiosulfate + Cyanide <=> Sulfite + Thiocyanate (R01931)
Water + two linked disacharide pentapeptide murein units (uncrosslinked, middle of chain) => D-Alanine + two linked disacharide pentapeptide and tetrapeptide murein units (uncrosslinked, middle of chain) (PMID 21988831)
Oxoadipic acid + Coenzyme A + NAD <=> Glutaryl-CoA + Carbon dioxide + NADH + Hydrogen ion (R01933)
Oxoadipic acid + Enzyme N6-(lipoyl)lysine <=> [Dihydrolipoyllysine-residue succinyltransferase] S-glutaryldihydrolipoyllysine + Carbon dioxide (R01940)
Adenosine triphosphate + Citrulline + L-Aspartic acid <=> Adenosine monophosphate + Pyrophosphate + Argininosuccinic acid (R01954)
2'-Deoxyguanosine 5'-monophosphate + Water <=> Deoxyguanosine + Phosphate (R01968)
(S)-3-Hydroxybutanoyl-CoA + NAD <=> Acetoacetyl-CoA + NADH + Hydrogen ion (R01975)
(S)-3-Hydroxybutanoyl-CoA + NADP + 3-Hydroxybutyryl-CoA <=> Acetoacetyl-CoA + NADPH + Hydrogen ion (R01976)
4,5-Dihydroorotic acid + Water <=> Ureidosuccinic acid (R01993)
UDP-Glucose + LPS (1-O-antigen) <=> Uridine 5'-diphosphate + D-Glucosyllipopolysaccharide (R01994)
Adenosine triphosphate + Water => ADP + Hydrogen ion + Phosphate (PMID 21988831)
2 Reduced rubredoxin + NAD <=> 2 Oxidized rubredoxin + NADH + Hydrogen ion (R02000)
Geranyl-PP + Isopentenyl pyrophosphate <=> Pyrophosphate + Farnesyl pyrophosphate (R02003)
dATP + Thioredoxin disulfide + Water <=> Adenosine triphosphate + Thioredoxin (R02014)
Thioredoxin + NADP <=> Thioredoxin disulfide + NADPH + Hydrogen ion (R02016)
dADP + Thioredoxin disulfide + Water <=> Thioredoxin + ADP (R02017)
dUDP + Thioredoxin disulfide + Water <=> Thioredoxin + Uridine 5'-diphosphate (R02018)
dGDP + Thioredoxin disulfide + Water <=> Guanosine diphosphate + Thioredoxin (R02019)